MNXR204941: reaction in the MetaNetX namespace

Reaction: N-acetyl-D-glucosamine + Core 3 = Core 4 + H2O
Not balanced or not checked.

The same reaction in each source database:
- VMH GLCNACASE_OGLYCAN5e: Water + Core 4 => N-acetyl-D-glucosamine + Core 3
- VMH GLCNACASE_OGLYCAN5epp: Water + Core 4 => N-acetyl-D-glucosamine + Core 3
